Pathway: L-proline biosynthesis
Organism: Yersinia pestis bv. Antiqua (strain Angola)

Class: Amino-acid biosynthesis

Sub-pathway: L-glutamate 5-semialdehyde from L-glutamate
Step 1 of 2: Glutamate 5-kinase, gene proB (YpAngola_A3301), UniProt A9R2X1, EC 2.7.2.11
  L-glutamate + ATP = L-glutamyl 5-phosphate + ADP [RHEA:14877]
  Location: Cytoplasm
  Function: Catalyzes the transfer of a phosphate group to glutamate to form L-glutamate 5-phosphate.
  Evidence for the pathway: by sequence model
Step 2 of 2: Gamma-glutamyl phosphate reductase, gene proA (YpAngola_A3300), UniProt A9R2X0, EC 1.2.1.41
  L-glutamate 5-semialdehyde + phosphate + NADP(+) = L-glutamyl 5-phosphate + NADPH + H(+) [RHEA:19541]
  Location: Cytoplasm
  Function: Catalyzes the NADPH-dependent reduction of L-glutamate 5-phosphate into L-glutamate 5-semialdehyde and phosphate. The product spontaneously undergoes cyclization to form 1-pyrroline-5-carboxylate.
  Evidence for the pathway: by sequence model
